COX7A2 (Homo sapiens): relations recorded in Recon X
Pathway Commons derived these pairs by rule from the database's reactions. Any PMIDs belong to those reactions, and may not test the pair.

COX7A2 catalyses a step that follows the step catalysed by ALDH1B1 [PMID 10453733, 10869362, 11047755, 12241082]; ALDH2 [PMID 10453733, 10869362, 11047755, 12241082]; ALDH3A2 [PMID 10453733, 10869362, 11047755, 12241082]; ALDH7A1 [PMID 10453733, 10869362, 11047755, 12241082]; ALDH9A1 [PMID 10453733, 10869362, 11047755, 12241082]; CYB5D1 [PMID 10869362, 12241082, 18831974]; SUOX [PMID 10869362, 12241082, 14729666]; VNN1 [PMID 10453733, 10869362, 11047755, 12241082]; VNN2 [PMID 10453733, 10869362, 11047755, 12241082]; VNN3P [PMID 10453733, 10869362, 11047755, 12241082].
COX7A2 catalyses a step that precedes the step catalysed by ALDH1B1 [PMID 10453733, 10869362, 11047755, 12241082]; ALDH2 [PMID 10453733, 10869362, 11047755, 12241082]; ALDH3A2 [PMID 10453733, 10869362, 11047755, 12241082]; ALDH7A1 [PMID 10453733, 10869362, 11047755, 12241082]; ALDH9A1 [PMID 10453733, 10869362, 11047755, 12241082]; CYB5D1 [PMID 10869362, 12241082, 18831974]; SOD2 [PMID 9376114, 10869362, 12241082, 12649272]; SUOX [PMID 10869362, 12241082, 14729666]; VNN1 [PMID 10453733, 10869362, 11047755, 12241082]; VNN2 [PMID 10453733, 10869362, 11047755, 12241082]; VNN3P [PMID 10453733, 10869362, 11047755, 12241082].
COX7A2 controls consumption of ferrocytochrome c [PMID 10869362, 12241082].
COX7A2 controls production of ferricytochrome c [PMID 10869362, 12241082]; superoxide [PMID 10869362, 12241082].
COX7A2 is in a complex with COX4I1 [PMID 14681455, 30030361, 30030519]; COX4I2; COX5A [PMID 14681455, 30030361, 30030519]; COX5B [PMID 14681455, 30030361, 30030519]; COX6A1 [PMID 14681455, 30030361, 30030519]; COX6A2; COX6B1 [PMID 14681455, 30030361, 30030519]; COX6B2; COX6C [PMID 14681455, 30030361, 30030519]; COX7A1; COX7A2L; COX7B [PMID 14681455, 30030361, 30030519]; COX7B2; COX7C [PMID 14681455, 30030361, 30030519]; COX8A [PMID 14681455, 30030361, 30030519]; COX8C.